Runx1t1 (MGI:MGI:104793)
Organism: Mus musculus
Type: Gene Ontology causal activity model

Annotated activities:
- Runx1t1 has identical protein binding; input Runx1t1 [PMID 15509789]
- Runx1t1 acts causally upstream of or within fat cell differentiation [PMID 15509789]
- Runx1t1 acts causally upstream of or within regulation of DNA-templated transcription [PMID 15509789]
- Runx1t1 acts causally upstream of or within regulation of DNA binding [PMID 15509789]
- Runx1t1 has not DNA binding [PMID 15509789]
- Runx1t1 has protein binding; input Cebpb [PMID 15509789]
- Runx1t1 has protein binding; input Hdac3 [PMID 16227606]
- Runx1t1 has protein binding; input Ncor1 [PMID 16227606]
- Runx1t1 has protein binding; input Sin3a [PMID 16227606]
Other statements:
- Runx1t1 (located in nucleus) [PMID 15509789]